Organism: Anaerocellum thermophilum DSM 6725
Source: RegPrecise 3
Regulator type: Transcription factor
Regulation mode: repressor
Size: 9 genes in 1 operons
Method: comparative genomics reconstruction; positions are relative to the first gene's start codon

Regulated operons:
- hisZ-hisG-hisD-hisC-hisB-hisH-hisA-hisF-hisIE. Site: CACTTCATTATGATAAAGTA at -36 (score 5.8). Genes: hisZ (Athe_1480): ATP phosphoribosyltransferase regulatory subunit (EC 2.4.2.17); hisG (Athe_1479): ATP phosphoribosyltransferase catalytic subunit (EC 2.4.2.17); hisD (Athe_1478): Histidinol dehydrogenase (EC 1.1.1.23); hisC (Athe_1477): Histidinol-phosphate aminotransferase (EC 2.6.1.9); hisB (Athe_1476): Imidazoleglycerol-phosphate dehydratase (EC 4.2.1.19); hisH (Athe_1475): Imidazole glycerol phosphate synthase amidotransferase subunit (EC 2.4.2.-); hisA (Athe_1474): Phosphoribosylformimino-5-aminoimidazole carboxamide ribotide isomerase (EC 5.3.1.16); hisF (Athe_1473): Imidazole glycerol phosphate synthase cyclase subunit (EC 4.1.3.-); hisIE (Athe_1472): Phosphoribosyl-AMP cyclohydrolase (EC 3.5.4.19) / Phosphoribosyl-ATP pyrophosphatase (EC 3.6.1.31).

Regulon: HisR regulon
Biological process: Histidine biosynthesis
Effector: Histidine
Regulator family: TrpR
Regulator locus tag: Athe_1764
Regulog: HisR - Thermoanaerobacterales
